A KEGG ortholog group

## Reactions catalysed
- S-Adenosyl-L-methionine + 6-Methylsalicylyl-CoA <=> S-Adenosyl-L-homocysteine + 3,6-Dimethylsalicylyl-CoA (R11371)

## Pathways
- Biosynthesis of enediyne antibiotics (map01059)
- Metabolic pathways (map01100)
- Biosynthesis of secondary metabolites (map01110)

## Modules
- 3,6-Dimethylsalicylyl-CoA biosynthesis, malonyl-CoA => 6-methylsalicylate => 3,6-dimethylsalicylyl-CoA (M00829)

## Functional classification
- KEGG Orthology (KO) > Brite Hierarchies > Protein families: metabolism > Polyketide biosynthesis proteins
- Polyketide biosynthesis proteins > Polyketide tailoring proteins > Methylase

The ortholog described above: methyltransferase
KEGG ortholog K21192
Symbol: mdpB1
EC: 2.1.1.-

## References
- Van Lanen SG et al. Characterization of the maduropeptin biosynthetic gene cluster from Actinomadura madurae ATCC 39144 supporting a unifying paradigm for enediyne biosynthesis. J Am Chem Soc 129:13082-94 (2007) doi:10.1021/ja073275o
- Ling J et al. Enediyne antitumor antibiotic maduropeptin biosynthesis featuring a C-methyltransferase that acts on a CoA-tethered aromatic substrate. J Am Chem Soc 132:12534-6 (2010) doi:10.1021/ja1050814
